putrescine biosynthesis III

Organisms with evidence: Escherichia coli, Homo sapiens, Nicotiana tabacum, Pseudomonas aeruginosa, Saccharomyces cerevisiae, Arabidopsis thaliana
Source: PlantCyc 17.0

Identifier: PWY-46
Pathway class: Putrescine Biosynthesis
Part of: superpathway of putrescine biosynthesis; superpathway of polyamine biosynthesis II; superpathway of hyoscyamine (atropine) and scopolamine biosynthesis
Linked pathways: putrescine -> spermidine biosynthesis I
Expected taxonomic range: Bacteria; Eukaryota
References: PMID 4908781, 7929015, 7492339, 11535806, 3157043, 11537482, 4370496, 6421528, 6800359

Summary:
General Backround The polyamines (the most common of which are putrescine, spermidine, and spermine) are a group of positively charged organic polycations that are involved in many biological processes, including binding to nucleic acids, stabilizing membranes, and stimulating several enzymes [PMID 3157043, 4873311, 1409623, 2185470]. While it is clear that polyamines are essential for normal cell growth, we still do not fully understand their specific molecular functions in vivo [PMID 3157043]. putrescine and spermidine are found in all life forms, and spermine is found mostly in eukaryotes. putrescine can be formed either directly from L-ornithine by ornithine decarboxylase (ODC) (see putrescine biosynthesis III) or indirectly from L-arginine by arginine decarboxylase (ADC) (see putrescine biosynthesis I and putrescine biosynthesis II). While the ODC pathway was considered the only mammalian pathway for polyamine biosynthesis, recently the presence of the ADC pathway in mammals has been demonstrated [PMID 11804860, 14738999]. In higher plants the presence of both pathways has been known for some time [PMID 11537482]. In bacteria, both pathways are common, and are often found side by side in the same organism [PMID 3157043]. About This Pathway In the ODC pathway putrescine is generated in a single reaction from L-ornithine by the enzyme ornithine decarboxylase. L-ornithine can be decarboxylated into putrescine for two purposes - either anabolically, for the generation of putrescine as a polyamine on its own, or as a precursor of spermidine, or catabolically, as a carbon and nitrogen source. Catabolic L-ornithine degradation is illustrated in the pathway superpathway of ornithine degradation. Enteric bacteria possess two forms of ornithine decarboxylase, a biosynthetic (or constitutive) form (for example, ornithine decarboxylase, biosynthetic), apparently present in all strains of Escherichia coli, and a biodegradative (or inducible) form (for example, ornithine decarboxylase, degradative), which is present in only some strains of Escherichia coli [PMID 3157043, 1939141]. Other organisms, such as Pseudomonas aeruginosa appear to have only a single ornithine decarboxylase, which is regulated in a complex manner to ensure proper expression for both polyamine biosynthesis and catabolism. Biosynthetic ornithine decarboxylase is inhibited by both putrescine and spermidine, and is activated by GTP and other nucleotides [PMID 4370496]. A synthetic compound, difluoromethylornithine, is a very potent mechanism-based (suicide) irreversible inhibitor of most ornithine decarboxylases, which has attracted much attention [PMID 6421528]. Interestingly, the Escherichia coli K-12 enzyme is completely immune to this inhibitor [PMID 6800359]. The formation of putrescine by the catalytic action of ornithine decarboxylase in Saccharomyces cerevisiae has been determined utilizing null mutants of the encoding gene (Δspe1) which are unable to grow but can be rescued by addition of polyamines to the growth medium [PMID 7929015, 7492339]. The regulation of the ornithine decarboxylase activity in yeast has been proposed to occur via an antizyme-like mechanism which controls the degradation of the enzyme [PMID 11535806].

Reaction steps:
1. H2O + L-arginine <=> urea + L-ornithine (EC 3.5.3.1; ARGINASE-RXN)
   enzyme: arginase [Arabidopsis thaliana], encoded by ARGAH2 (AT4G08870); located in chloroplast; evidence: PMID 28716421. Note: Arabidopsis genome has two copies of arginase, ARGAH1 and ARGAH2. Co-transformation of ARGAH1 or ARGAH2 with the Arabidopsis arginine decarboxylase ACD2 was able to complement a yeast putrescine mutant. Further more, agmatinase activity at low substrate concentration was detected in ARGAH2 in an in vitro enzyme assay. Both ARGAH2 and ACD2 were shown to locate in the chloroplast. The two genes were co-expressed under stress conditions such as drought, oxidative stress, wounding, and methyl jasmonate treatments.
   enzyme: arginase [Solanum lycopersicum], encoded by ARG1; evidence: PMID 15322128. Note: A cDNA clone was isolated from wound induced or jasmonic acid treated Solanum lycopersicum plants. The cDNA was recombinantly expressed in the mutant plant, purified and functionally characterized. The enzyme catalyzes the conversion of L-arginine to L-ornithine and is inhibited by NG-hydroxy-L-arginine. The gene named LeARG shares higher identity with agmatinase than with arginase of vertebrates and other organisms. LeARG is expressed in all the tissues of the plant and it may be involved in L-arginine homeostasis.
   enzyme: arginase [Solanum lycopersicum], encoded by ARG2; evidence: PMID 15322128. Note: A cDNA clone was isolated from wound induced and jasmonic acid treated Solanum lycopersicum plants. The cDNA encodes an arginase, that is strongly elicited by the MeJA. The enzyme catalyzes the conversion of L-arginine to L-ornithine. They are produced in high levels in reproductive tissues and during immature fruit development. The arginase activity is important for the induction of polyamines that promote fruit development.
   enzyme: arginase [Arabidopsis thaliana], encoded by ARGAH1 (AT4G08900); evidence: PMID 7770544. Note: A Arabidopsis thaliana cDNA clone was recovered by complementation of an arginase deficient yeast mutant. The isolates of the complemented mutant produced urea in the presence of L-arginine, indicating that the ariginase was present. This enzyme catalyzes the conversion of arginine to ornithine and it occurs as a single copy in the Arabidopsis thaliana genome.
2. L-ornithine + H+ => putrescine + CO2 (EC 4.1.1.17; ORNDECARBOX-RXN)
   enzyme: ornithine decarboxylase [Solanum lycopersicum], encoded by odc. Note: A cDNA clone was isolated from the carpels of Solanum lycopersicum and recombinantly expressed in E.coli, followed by its functional characterization. It was shown that the cDNA encoded for an ornithine decarboxylase, which catalyzed the conversion of L-ornithine to putrescine. It is upregulated during early fruit growth and is induced by 2,4-dichlorophenoxyacetic acid and gibberellic acid [PMID 9733552].
   enzyme: ornithine decarboxylase [Capsicum annuum], encoded by ODC; evidence: PMID 14972797. Note: A cDNA clone was isolated from ripening capsicum fruits. The cDNA was found to share identity with ornithine decarboxylase of Datura. The cDNA encodes a peptide of 345 amino acids. The enzymes appeasr to be developmentally regulated, first appearing in early ripening stage and then accumulating at higher levels as the fruit matures.
   enzyme: ornithine decarboxylase [Datura stramonium], encoded by ODC; evidence: PMID 8660289. Note: A cDNA for a plant ornithine decarboxylase (ODC) has been isolated from root cultures of the solanaceous plant Datura stramonium. The cDNA encodes a sequence with the longest open reading encoding a peptide of 431 amino acids and has similarity to other eukaryotic ODCs.It does not possess the C-terminal extension found in the mammalian enzyme, implicated in rapid turnover of the protein, suggesting that the plant ODC may have a longer half-life.

Genes (6): ARGAH2, ARG1, ARG2, ARGAH1, odc, ODC
